Organism: Streptococcus pyogenes str. Manfredo
Source: Abasy Atlas

Targets (13):
- SpyM50711, putative competence protein
- SpyM50712, putative competence protein
- SpyM50906, SMF family protein
- recA (SpyM51758), recombinase A
- cinA (SpyM51759), competence damage-inducible protein A
- SpyM50085, putative competence protein
- SpyM50084, putative competence protein
- SpyM50087, putative competence protein
- SpyM50086, putative competence protein
- SpyM50090, hypothetical protein
- SpyM50721, competence protein CoiA-like family protein
- SpyM50089, hypothetical protein
- SpyM50088, hypothetical protein

Regulon: SpyM50236 regulon
